omega-N-Methylarginine
Homo sapiens, Comparative Toxicogenomics Database, MeSH D019323

Interactions in context:
- omega-N-Methylarginine inhibits the reaction [[Lipopolysaccharides co-treated with IFNG protein] results in increased expression of PARP1 protein] (PMID 23011206)
- omega-N-Methylarginine inhibits the reaction [Chlorpyrifos results in increased expression of PTGS2 protein] (PMID 32526215)
- omega-N-Methylarginine inhibits the reaction [Hexachlorobenzene results in increased expression of PTGS2 protein] (PMID 32526215)
- omega-N-Methylarginine inhibits the reaction [Chlorpyrifos results in increased expression of VEGFA protein] (PMID 32526215)
- omega-N-Methylarginine inhibits the reaction [Hexachlorobenzene results in increased expression of VEGFA protein] (PMID 32526215)

Effects on cell and tissue processes:
- omega-N-Methylarginine inhibits the reaction [[Lipopolysaccharides co-treated with IFNG protein] results in increased cellular nitrogen compound metabolic process], in Microglia, Cell Line, Tumor (PMID 23011206)
- omega-N-Methylarginine inhibits the reaction [[[Lipopolysaccharides co-treated with IFNG protein] results in increased cellular nitrogen compound metabolic process] which results in increased abundance of Nitrites], in Microglia, Cell Line, Tumor (PMID 23011206)
- omega-N-Methylarginine inhibits the reaction [[Lipopolysaccharides co-treated with IFNG protein] results in increased negative regulation of cell population proliferation], in Microglia, Cell Line, Tumor (PMID 23011206)
- omega-N-Methylarginine inhibits the reaction [[[Chelating Agents binds to Copper] which results in increased negative regulation of superoxide dismutase activity] which results in increased abundance of Peroxynitrous Acid], in HeLa Cells (PMID 30911355)
- omega-N-Methylarginine inhibits the reaction [[Lipopolysaccharides co-treated with IFNG protein] results in increased positive regulation of cytolysis], in Microglia, Cell Line, Tumor (PMID 23011206)
